N-Acetylisoniazid
KEGG compound C07585
Also called: (N)1-Acetylisoniazid

Properties:
- Formula: C8H9N3O2
- Exact mass: 179.0695
- Mol weight: 179.18

Reactions:
- Acetyl-CoA + Isoniazid <=> CoA + N-Acetylisoniazid (R08248, EC 2.3.1.5)
- N-Acetylisoniazid + H2O <=> Acetylhydrazine + Isonicotinic acid (R08249, EC 3.1.1.1, 3.5.1.-)

Pathways:
- Drug metabolism - other enzymes (map00983)

Cross-references:
- CAS: 1078-38-2
- PubChem: 9787
- ChEBI: 7207
- J-GLOBAL: J12.173H
